NADH dehydrogenase (ubiquinone) 1 beta subcomplex subunit 8
KEGG ortholog K03964
Symbol: NDUFB8

[Pathways]
- Oxidative phosphorylation (map00190)
- Metabolic pathways (map01100)
- Thermogenesis (map04714)
- Retrograde endocannabinoid signaling (map04723)
- Non-alcoholic fatty liver disease (map04932)
- Alzheimer disease (map05010)
- Parkinson disease (map05012)
- Amyotrophic lateral sclerosis (map05014)
- Huntington disease (map05016)
- Prion disease (map05020)
- Pathways of neurodegeneration - multiple diseases (map05022)
- Chemical carcinogenesis - reactive oxygen species (map05208)
- Diabetic cardiomyopathy (map05415)

[Modules]
- NADH dehydrogenase (ubiquinone) 1 beta subcomplex (M00147)

[Diseases]
- Mitochondrial complex I deficiency (H00473)

[Genes in model organisms]
- Homo sapiens (human): NDUFB8
- Mus musculus (house mouse): Ndufb8
- Drosophila melanogaster (fruit fly): ND-ASHI
- Caenorhabditis elegans (nematode): ndub-8
- Rattus norvegicus (rat): Ndufb8
- Danio rerio (zebrafish): ndufb8

[Cross-references]
- TC: 3.D.1.6

[References]
- Loeffen JL et al. cDNA of eight nuclear encoded subunits of NADH:ubiquinone oxidoreductase: human complex I cDNA characterization completed. Biochem Biophys Res Commun 253:415-22 (1998) PMID:9878551
